disease resistance protein RPS4
KEGG ortholog K16226
Symbol: RPS4

[Pathways]
* Plant-pathogen interaction (map04626)

[Genes in model organisms]
* Arabidopsis thaliana (thale cress): RPS4
